Reactions recorded in ECMDB (Escherichia coli K-12 MG1655)

L-Valine + Oxoglutaric acid <=> alpha-Ketoisovaleric acid + L-Glutamate; enzyme: branched-chainaminotransfer-cplx
Phenylpyruvic acid + L-Glutamate <=> L-Phenylalanine + Oxoglutaric acid; enzyme: branched-chainaminotransfer-cplx
Hydrogen ion + NADPH + Oxygen + Phenylacetyl-CoA => Water + NADP + Ring 1,2-epoxyphenylacetyl-CoA (PMID 21988831); enzyme: b1388 and b1389 and b1390 and b1391 and b1392
Adenosine triphosphate + L-Glutamine + Hydrogen carbonate + Water => Hydrogen ion + Carbamoylphosphate + L-Glutamate + Phosphate + ADP; enzyme: carbpsyn-cplx
Hydrogen peroxide => Water + Oxygen; enzyme: hydroperoxidii-cplx
CDP + Adenosine triphosphate => Cytidine triphosphate + ADP; enzyme: nucleoside-dip-kin-cplx
dADP + Adenosine triphosphate => dATP + ADP; enzyme: nucleoside-dip-kin-cplx
dCDP + Adenosine triphosphate => dCTP + ADP; enzyme: nucleoside-dip-kin-cplx
dGDP + Adenosine triphosphate => dGTP + ADP; enzyme: nucleoside-dip-kin-cplx
dTDP + Adenosine triphosphate => Thymidine 5'-triphosphate + ADP; enzyme: nucleoside-dip-kin-cplx
dUDP + Adenosine triphosphate => Deoxyuridine triphosphate + ADP; enzyme: nucleoside-dip-kin-cplx
Guanosine diphosphate + Adenosine triphosphate => Guanosine triphosphate + ADP; enzyme: nucleoside-dip-kin-cplx
a ribonucleoside diphosphate + Adenosine triphosphate => a ribonucleoside triphosphate + ADP; enzyme: nucleoside-dip-kin-cplx
Uridine 5'-diphosphate + Adenosine triphosphate => Uridine triphosphate + ADP; enzyme: nucleoside-dip-kin-cplx
Chorismate => Prephenate; enzyme: chorismutprephendehydrog-cplx
Chorismate => Prephenate; enzyme: chorismutprephendehydrat-cplx
Citric acid => Acetic acid + Oxalacetic acid; enzyme: acecitly-cplx
Adenosine triphosphate + Water + L-Arginine => ADP + L-Arginine + Hydrogen ion + Phosphate (PMID 21988831); enzyme: b2310 and b2307 and b2306 and b2308
Adenosine triphosphate + Water + L-Lysine => ADP + Hydrogen ion + L-Lysine + Phosphate (PMID 21988831); enzyme: b2310 and b2307 and b2306 and b2308
Adenosine triphosphate + Water + Ornithine => ADP + Hydrogen ion + Ornithine + Phosphate (PMID 21988831); enzyme: b2310 and b2307 and b2306 and b2308
Adenosine triphosphate + Water + L-Arginine => ADP + L-Arginine + Hydrogen ion + Phosphate (PMID 21988831); enzyme: b0863 and b0860 and b0861 and b0864 and b0862
Adenosine triphosphate + Uridine triphosphate + L-Glutamine + Water => Hydrogen ion + ADP + Phosphate + Cytidine triphosphate + L-Glutamate; enzyme: ctpsyn-cplx
Oxoglutaric acid + L-Cysteine => L-Glutamate + 3-Mercaptopyruvic acid; enzyme: aspaminotrans-dimer
Phenylpyruvic acid + L-Glutamate <=> L-Phenylalanine + Oxoglutaric acid; enzyme: aspaminotrans-dimer
L-Tyrosine + Oxoglutaric acid <=> 4-Hydroxyphenylpyruvic acid + L-Glutamate; enzyme: aspaminotrans-dimer
Water + Cytidine => Ammonia + Uridine (R01878; PMID 22102590); enzyme: cytideam-cplx
an electron-transfer-related quinone + Water + D-Alanine => an electron-transfer-related quinol + Ammonium + Pyruvic acid; enzyme: daladehydrog-cplx
Water + a D-amino acid + an electron-transfer-related quinone => Ammonium + a 2-oxo carboxylate + an electron-transfer-related quinol; enzyme: daladehydrog-cplx
S-Adenosylmethionine + 8-Amino-7-oxononanoate => S-Adenosyl-4-methylthio-2-oxobutanoate + 7,8-Diaminononanoate; enzyme: dapasyn-cplx
D-Arabinose 5-phosphate <=> D-Ribulose 5-phosphate; enzyme: cplx0-3929
D-Arabinose 5-phosphate <=> D-Ribulose 5-phosphate; enzyme: cplx0-1262
D-arabinose <=> D-Ribulose; enzyme: cplx0-7631
L-fucose <=> L-Fuculose; enzyme: cplx0-7631
(R)-pantolactone + NADP <=> 2-Dehydropantoyl lactone + NADPH + Hydrogen ion; enzyme: dehydropantlacred-monomer
Deoxyadenosine + Phosphate <=> Adenine + deoxyribose-1-phosphate; enzyme: deod-cplx
Deoxyguanosine + Phosphate <=> deoxyribose-1-phosphate + Guanine; enzyme: deod-cplx
Deoxyinosine + Phosphate <=> deoxyribose-1-phosphate + Hypoxanthine; enzyme: deod-cplx
a purine ribonucleoside + Phosphate <=> a purine base + Ribose-1-phosphate; enzyme: deod-cplx
Carbon dioxide + 7,8-Diaminononanoate + Adenosine triphosphate => Hydrogen ion + Dethiobiotin + Phosphate + ADP; enzyme: dethiobiotin-syn-cplx
Water + dGTP => Hydrogen ion + Triphosphate + Deoxyguanosine; enzyme: dgtptriphydro-cplx
NAD + (2S,3S)-2,3-Dihydro-2,3-dihydroxybenzoate => Hydrogen ion + NADH + 2-Pyrocatechuic acid; enzyme: enta-cplx
2-octaprenyl-3-methyl-5-hydroxy-6-methoxy-1,4-benzoquinone + S-Adenosylmethionine => Hydrogen ion + Ubiquinol-8 + S-Adenosylhomocysteine; enzyme: dhhb-methyltransfer-cplx
Adenosine triphosphate + a 1,2-diacylglycerol <=> Hydrogen ion + PA(16:0/16:0) + ADP; enzyme: diacylglykin-cplx
an aliphatic α,ω-diamine + Acetyl-CoA <=> an aliphatic N-acetyl-diamine + Coenzyme A + Hydrogen ion; enzyme: spermactran-cplx
Hydrogen ion + meso-diaminopimelate => L-Lysine + Carbon dioxide; enzyme: diaminopimdecarb-cplx
Pyruvic acid + L-Aspartate-semialdehyde <=> Hydrogen ion + Water + 2,3-Dihydrodipicolinic acid; enzyme: dihydrodipicsyn-cplx
Dihydroneopterin monophosphate + Water => 7,8-Dihydroneopterin + Phosphate; enzyme: dihydroneopterin-mono-p-dephos-monomer
NADH + NADP + 2 Hydrogen ion => 2 Hydrogen ion + NAD + NADPH (PMID 21988831); enzyme: b1602 and b1603
NAD(P)+ + Tetrahydrodipicolinate <= NAD(P)H + 2,3-Dihydrodipicolinic acid + Hydrogen ion; enzyme: dihydropicred-cplx
Dimethyl sulfoxide + a menaquinol => Dimethyl sulfide + Water + a menaquinone; enzyme: dimesulfreduct-cplx
D-Ribulose 5-phosphate => Hydrogen ion + 3,4-Dihydroxy-2-butanone-4-P + Formic acid; enzyme: diohbutanonepsyn-cplx
Nicotinamide ribotide + Dimethylbenzimidazole => Hydrogen ion + Nicotinic acid + N1-(5-Phospho-a-D-ribosyl)-5,6-dimethylbenzimidazole; enzyme: dmbppribosyltrans-cplx
Pyruvic acid + D-Glyceraldehyde 3-phosphate + Hydrogen ion => Carbon dioxide + 1-Deoxy-D-xylulose 5-phosphate; enzyme: cplx0-743
Adenosine triphosphate + L-Serine + 2-Pyrocatechuic acid => Hydrogen ion + Pyrophosphate + Adenosine monophosphate + Enterochelin; enzyme: entmulti-cplx
D-Erythrose 4-phosphate + Water + NAD => 4-Phospho-D-erythronate + NADH + Hydrogen ion; enzyme: eryth4pdehydrog-cplx
Ethanolamine => Hydrogen ion + Acetaldehyde + Ammonia; enzyme: ethamly-cplx
long chain polyphosphate + Water => long chain polyphosphate + Phosphate; enzyme: ppx-cplx
Formic acid + Hydrogen ion + a menaquinone => Hydrogen ion + Carbon dioxide + a menaquinol; enzyme: formatedehydrogo-cplx
Formic acid + Hydrogen ion + a menaquinone => Hydrogen ion + Carbon dioxide + a menaquinol; enzyme: formatedehydrogn-cplx
Adenosine triphosphate + Formic acid + Tetrahydrofolic acid => ADP + Phosphate + N10-Formyl-THF; enzyme: formatethflig-monomer